Pathway: phosphatidylethanolamine biosynthesis
Organism: Nitratidesulfovibrio vulgaris (strain ATCC 29579 / DSM 644 / CCUG 34227 / NCIMB 8303 / VKM B-1760 / Hildenborough) (Desulfovibrio vulgaris)

Class: Phospholipid metabolism

Sub-pathway: phosphatidylethanolamine from CDP-diacylglycerol
Step 2 of 2: Phosphatidylserine decarboxylase proenzyme, gene psd (DVU_2979), UniProt Q726X7, EC 4.1.1.65
  a 1,2-diacyl-sn-glycero-3-phospho-L-serine + H(+) = a 1,2-diacyl-sn-glycero-3-phosphoethanolamine + CO2 [RHEA:20828]
  Cofactors: pyruvate
  Location: Cell membrane; Peripheral membrane protein
  Evidence for the pathway: by sequence model
